RASGRP1 (Homo sapiens): relations recorded in Comparative Toxicogenomics Database
This database curates links between chemicals and genes. Its gene-to-gene pairs are inferred by rule, often only because both genes are linked to the same chemical, so the cited papers may not show a direct effect.

RASGRP1 has its expression controlled by ESR1 [PMID 18310284, 19059307]; ESR2 [PMID 18310284, 19059307]; NOG [PMID 27188386].
RASGRP1 is affected by 1-chloro-2,4-dinitrobenzene; 17alpha-ethynylestradiol [PMID 20170705, 26865667]; 17beta-estradiol [PMID 19264808, 19619570, 20660070, 23019147, 31614463, 36828454]; 2,2',5,5'-tetrachlorobiphenyl [PMID 36804509]; 2,3,7,8-tetrachlorodibenzodioxine [PMID 19619570, 19901195]; 5-aza-2'-deoxycytidine [PMID 21095227]; Glyphosate [PMID 31295307]; N(alpha)-methyl-L-tryptophan [PMID 31054353]; N-Nitrosopyrrolidine [PMID 32234424]; O-methyleugenol [PMID 32234424]; Resveratrol [PMID 19167446]; S-(1,2-dichlorovinyl)-L-cysteine [PMID 35811015]; Zinc deficiency [PMID 16979875]; afimoxifene [PMID 19901195]; aflatoxin B1 [PMID 27153756]; all-trans-retinoic acid [PMID 21934132]; amphotericin B [PMID 28534445]; aristolochic acid A [PMID 33212167]; avobenzone [PMID 31016361]; benzene [PMID 20036648]; benzo[a]pyrene [PMID 17879257, 21569818, 21714911, 27901495, 32234424]; bisphenol A [PMID 20170705, 31601247, 36828454]; cadmium atom [PMID 24376830]; cisplatin [PMID 27392435]; copper(II) sulfate [PMID 19549813].
RASGRP1 is affected by coumestrol [PMID 18310284]; crocidolite asbestos [PMID 17331233]; cyclosporin A [PMID 20106945]; dorsomorphin [PMID 27188386]; fulvestrant [PMID 31601247]; genistein [PMID 23019147, 26865667]; hydroxychloroquine [PMID 28863153]; indometacin [PMID 24737281]; lipopolysaccharide [PMID 22185406, 35811015]; methotrexate [PMID 28863153]; methyl methanesulfonate [PMID 23649840]; mifepristone [PMID 22414680]; nickel atom [PMID 24768652, 25583101]; nickel sulfate [PMID 22714537]; ochratoxin A [PMID 22124623]; paracetamol [PMID 17093179, 26690555, 33387578]; pentanal [PMID 26079696]; perfluorooctanoic acid [PMID 36326898]; phenylmercury acetate [PMID 26272509, 27188386]; potassium chromate [PMID 22714537]; progesterone [PMID 20660070]; propanal [PMID 26079696]; raloxifene hydrochloride [PMID 19059307]; sodium arsenite [PMID 29301061]; sulfasalazine [PMID 28863153].
RASGRP1 is affected by sunitinib [PMID 31533062]; tamoxifen [PMID 19059307]; taurine [PMID 16579726]; trichostatin A [PMID 24935251, 26272509, 27188386]; valproic acid [PMID 23179753, 24896083, 24935251, 25979313, 26272509, 27188386 and 2 more]; zearalenone [PMID 34933075, 36828454]; zoledronic acid [PMID 24714768].